ZNF165: pathway-derived functional interactions
Reactome functional interaction network. Organism: Homo sapiens.

- ZNF165 is acted on by [expression control] GABPA.